SMG5
Organism: Homo sapiens
Identifier: Q9UPR3
Protein name: Nonsense-mediated mRNA decay factor SMG5

Regulation collected from pathway and interaction resources:
HDAC8 (Histone deacetylase 8) activates SMG5 [SIGNOR, Wang; PMID 16809764]
SMG1 (Serine/threonine-protein kinase SMG1) acts on SMG5 [HPRD, PhosphoPoint; PMID 14636577]
STUB1 (E3 ubiquitin-protein ligase CHIP) inhibits SMG5 [SIGNOR; PMID 16809764]
hsa-miR-877 targets the mRNA of SMG5 [miRecords; PMID 21914725]
hsa-miR-877* targets the mRNA of SMG5 [miRecords; PMID 21914725]

Intercellular roles and location: intracellular, transmembrane, transmembrane predicted